EC 4.1.2.35: propioin synthase (BRENDA)
Reaction: 4-hydroxy-3-hexanone = 2 propanal
Class: Lyases > Carbon-carbon lyases > Aldehyde-lyases
Synonyms: 4-hydroxy-3-hexanone aldolase, synthase, propioin

Morimoto, S.; Azuma, K.; Oshima, T.; Sakamoto, M. Purification and properties of a new enzyme, propioin synthase in baker's yeast which forms propioin from propionaldehyde (1988), J. Ferment. Technol., 66, 7-12.
Organisms: Saccharomyces cerevisiae
Protein: baker's yeast
Natural substrates and products: propionaldehyde + propionaldehyde -> propioin
Substrates and products: propanal + propanal -> 4-hydroxy-3-hexanone
Cofactors: thiamine diphosphate (10% stimulation at 0.16 mM, 65% stimulation at 0.4 mM)
Metals and ions: Ca2+ (23% stimulation at 0.32 mM); Fe2+ (58% stimulation at 0.08 mM, 145% stimulation at 0.16 mM); Mg2+ (37% stimulation at 0.08 mM, 47% stimulation at 0.16 mM); Mn2+ (55% stimulation at 0.5 mM, 125% stimulation at 1.6 mM); Na+ (12% stimulation at 0.16 mM)
Activators (+): 2-mercaptoethanol (stimulation at 3.05 and 6.1 mM)
Inhibitors (-): (CH3COO)2Pb (44% inhibition at 1.08 mM, complete inhibition at 32 mM); (NH4)2SO4 (62% inhibition at 80.6 mM, complete inhibition at 806 mM); AgNO3 (5% inhibition at 0.32 mM, complete inhibition at 3.2 mM); Cu2+ (73% inhibition at 0.81 mM, complete inhibition at 8.06 mM); EDTA (5% inhibition at 0.24 mM, 45% inhibition at 9.68 mM); Fe3+ (23% inhibition at 0.16 mM, complete inhibition at 32 mM); Hg2+ (86% inhibition at 1.08 mM, complete inhibition at 10.8 mM); iodoacetic acid (68% inhibition at 16 mM, complete inhibition at 35 mM); Na2SO4 (38% inhibition at 0.16 mM, 57% inhibition at 0.86 mM); NH4Cl (21% inhibition at 1.7 mM, complete inhibition at 968 mM); Sn2+ (47% inhibition at 8.69 mM, complete inhibition at 16 mM); Zn2+ (63% inhibition at 1.08 mM, complete inhibition at 16 mM)
Specific activity: 0.91 µmol/min/mg
Molecular weight: 96000 Da (equilibrium centrifugation); 100000 Da (gel filtration)
pH optimum: 6.8-7
pH range: 6-10 (18% activity t pH 6, 30% activity at pH 10)
Temperature optimum: 37 °C
pH stability: 3 (complete inactivation); 7-8 (most stable)
Thermal stability: 30-45 °C (5 min, pH 6.8, about 90% of maximum activity); 50 °C (5 min, pH 6.8, about 40% of maximum activity); 55 °C (5 min, pH 6.8, about 5% of maximum activity); 60 °C (5 min, pH 6.8, complete inactivation)